Complex: CRL4-DCAF4 E3 ubiquitin ligase complex, CUL4B variant
Organism: Homo sapiens
Complex Portal accession: CPX-2859
Also called: CRL4(DCAF4)
Assembly: Heterotetramer

E3 ubiquitin ligase which catalyzes the transfer of ubiquitin from an E2 enzyme to a substrate bound to a substrate receptor DCAF4. The complex is active in controlling cell proliferation, ubiquitinating and targetting the tumour suppressor ST7 (Q9NRC1) for degradation.

Properties: The cullin protein (CUL4A/B) acts as an assembly factor that provides a scaffold for assembly of a RING box-domain protein (RBX1), the adaptor protein (DDB1) and a substrate receptor known as a DCAFs (DDB1 and Cullin4-Associated Factor) recruited by DDB1 which in turn recognize specific substrate proteins for ubiquitination. DDB1 uses one of its three beta-propeller domains to anchor to the N-terminal region of CUL4 whilst the other two form an interwoven double-propeller U-shaped fold which provide a binding surface for DCAF proteins.

Gene Ontology: cell population proliferation (GO:0008283); ubiquitin binding (GO:0043130); ubiquitin protein ligase activity (GO:0061630); Cul4B-RING E3 ubiquitin ligase complex (GO:0031465)

Components:
- RBX1 (E3 ubiquitin-protein ligase RBX1, UniProt P62877), 1 copy
- CUL4B (Cullin-4B, UniProt Q13620), 1 copy
- DDB1 (DNA damage-binding protein 1, UniProt Q16531), 1 copy
- DCAF4 (DDB1- and CUL4-associated factor 4, UniProt Q8WV16)

EC: 2.3.2.27
Reactome: R-HSA-976149
PDB structures: 3I8C
Evidence: biological system reconstruction evidence based on inference from background scientific knowledge used in manual assertion (ECO:0005547)
References: PMID 19966799, PMID 30945288